ifenprodil
Rattus norvegicus, Comparative Toxicogenomics Database, MeSH C010739

Ifenprodil binds to protein:
- Grin2b (PMID 21192972)

Ifenprodil results in decreased activity of protein:
- Grin2b (PMID 16822975)

Interactions in context:
- ifenprodil inhibits the reaction [[Oxygen deficiency co-treated with Carbon Dioxide] results in decreased expression of BDNF protein] (PMID 24718106)
- ifenprodil inhibits the reaction [[Oxygen deficiency co-treated with Carbon Dioxide] results in increased expression of CAMK2B protein] (PMID 24718106)
- ifenprodil inhibits the reaction [Isoflurane results in increased expression of CAPN2 protein] (PMID 31672664)
- ifenprodil inhibits the reaction [[Oxygen deficiency co-treated with Carbon Dioxide] results in decreased phosphorylation of CREB1 protein] (PMID 24718106)
- ifenprodil inhibits the reaction [[Oxygen deficiency co-treated with Carbon Dioxide] results in increased expression of DLG3 protein] (PMID 24718106)
- ifenprodil inhibits the reaction [Isoflurane results in decreased expression of EPB41L1 protein] (PMID 31672664)
- ifenprodil inhibits the reaction [Dextroamphetamine results in increased expression of FOS mRNA] (PMID 12807422)
- ifenprodil inhibits the reaction [Cocaine results in increased expression of GRIA1 protein] (PMID 19474322)
- ifenprodil inhibits the reaction [Cocaine results in increased expression of GRIN1 protein] (PMID 19474322)
- ifenprodil inhibits the reaction [Cocaine results in increased expression of GRIN2A protein] (PMID 19474322)
- ifenprodil inhibits the reaction [Pilocarpine results in increased expression of GRIN2A protein] (PMID 22824136)
- ifenprodil binds to and results in decreased activity of GRIN2B protein (PMID 9729614)
- ifenprodil inhibits the reaction [Cocaine results in increased expression of GRIN2B protein] (PMID 19474322)
- ifenprodil inhibits the reaction [[Oxygen deficiency co-treated with Carbon Dioxide] results in increased expression of GRIN2B protein] (PMID 24718106)
- ifenprodil inhibits the reaction [Pilocarpine results in increased expression of GRIN2B protein] (PMID 22824136)
- Magnesium inhibits the reaction [ifenprodil binds to and results in decreased activity of GRIN2B protein] (PMID 9729614)
- Spermine inhibits the reaction [ifenprodil binds to and results in decreased activity of GRIN2B protein] (PMID 9729614)
- [Zinc co-treated with ifenprodil] results in decreased activity of GRIN2B protein (PMID 16822975)
- ifenprodil inhibits the reaction [Cocaine results in increased phosphorylation of and results in increased activity of MAPK1 protein] (PMID 19474322)
- ifenprodil inhibits the reaction [[Oxygen deficiency co-treated with Carbon Dioxide] results in decreased phosphorylation of MAPK1 protein] (PMID 24718106)
- ifenprodil inhibits the reaction [Pilocarpine results in increased phosphorylation of MAPK1 protein] (PMID 22824136)
- ifenprodil inhibits the reaction [Cocaine results in increased phosphorylation of and results in increased activity of MAPK3 protein] (PMID 19474322)
- ifenprodil inhibits the reaction [[Oxygen deficiency co-treated with Carbon Dioxide] results in decreased phosphorylation of MAPK3 protein] (PMID 24718106)
- ifenprodil inhibits the reaction [Pilocarpine results in increased phosphorylation of MAPK3 protein] (PMID 22824136)
- ifenprodil inhibits the reaction [Isoflurane results in decreased expression of SLC12A5 protein] (PMID 31672664)
- ifenprodil inhibits the reaction [[Oxygen deficiency co-treated with Carbon Dioxide] results in increased expression of SYNGAP1 protein] (PMID 24718106)

Effects on cell and tissue processes:
- ifenprodil inhibits the reaction [3-hydroxyglutaric acid results in increased cell death], in Hippocampus, Cells, Cultured (PMID 10759157)
- ifenprodil inhibits the reaction [glutaric acid results in increased cell death], in Hippocampus, Cells, Cultured (PMID 10759157)
- ifenprodil inhibits the reaction [D-Aspartic Acid results in decreased cellular metabolic process], in Embryo, Mammalian, Cerebral Cortex, Cells, Cultured (PMID 30822420)
- ifenprodil inhibits the reaction [Isoflurane results in decreased cognition] (PMID 31672664)
- ifenprodil affects the reaction [JZL195 affects excitatory postsynaptic potential], in Hippocampus (PMID 29432698)
- ifenprodil inhibits the reaction [Spermine results in increased histamine secretion mediated by immunoglobulin], in Mast Cells (PMID 10431764)
- ifenprodil inhibits the reaction [[Oxygen deficiency co-treated with Glucose deficiency] affects positive regulation of neuronal action potential], in CA3 Region, Hippocampal, Neurons (PMID 23733585)
- ifenprodil inhibits the reaction [N-Methylaspartate results in decreased retina layer formation], in Retina (PMID 31892740)
- Spermidine inhibits the reaction [ifenprodil inhibits the reaction [N-Methylaspartate results in decreased retina layer formation]], in Retina (PMID 31892740)
- ifenprodil inhibits the reaction [N-Methylaspartate results in decreased retina morphogenesis in camera-type eye], in Retina (PMID 31892740)
- Spermidine inhibits the reaction [ifenprodil inhibits the reaction [N-Methylaspartate results in decreased retina morphogenesis in camera-type eye]], in Retina (PMID 31892740)
